glycogen debranching enzyme (Glycogen debranching enzyme, glgX, UniProt P15067)

Organism: Escherichia coli K-12
EC: 3.2.1.-

Function:
Involved in catalytic activity. Hydrolyzes the alpha-1,6-glucosidic linkages in glycogen which has first been partially depolymerized by phosphorylase. Shows only very little activity with native glycogen.

Reactions catalysed:
Glycogen <=> α,α-trehalose